Relations of Homo sapiens FRRS1L in Comparative Toxicogenomics Database, through Pathway Commons
This database curates links between chemicals and genes. Its gene-to-gene pairs are inferred by rule, often only because both genes are linked to the same chemical, so the cited papers may not show a direct effect.

FRRS1L has its expression controlled by NOG [PMID 27188386].
FRRS1L is affected by Resveratrol [PMID 23557933]; acrylamide [PMID 32763439]; belinostat [PMID 27188386]; bis(2-ethylhexyl) phthalate [PMID 31163220]; dorsomorphin [PMID 27188386]; entinostat [PMID 26272509, 27188386]; lead(0) [PMID 28903495]; panobinostat [PMID 26272509, 27188386]; paracetamol [PMID 22230336]; phenylmercury acetate [PMID 26272509, 27188386].